MNXR112101: L-aspartate 4-semialdehyde:1-deoxy-D-threo-hexo-2,5-diulose 6-phosphate methylglyoxaltransferase

Reaction: 1-deoxy-D-threo-hexo-2,5-diulose 6-phosphate (MNXM1974) + L-aspartate 4-semialdehyde (MNXM361) = 2-amino-2,3,7-trideoxy-D-lyxo-hept-6-ulosonate (MNXM2775) + 2,3-dioxopropyl phosphate (MNXM5788)
Mass and charge balanced.
Compounds:
- 1-deoxy-D-threo-hexo-2,5-diulose 6-phosphate (MNXM1974; chebi:58861), C6H9O8P, charge -2, SMILES CC(=O)[C@@H](O)[C@H](O)C(=O)COP(=O)([O-])[O-]
- L-aspartate 4-semialdehyde (MNXM361; chebi:537519), C4H7NO3, charge 0, SMILES [NH3+][C@@H](CC=O)C(=O)[O-]
- 2-amino-2,3,7-trideoxy-D-lyxo-hept-6-ulosonate (MNXM2775; chebi:58859), C7H13NO5, charge 0, SMILES CC(=O)[C@@H](O)[C@H](O)C[C@H]([NH3+])C(=O)[O-]
- 2,3-dioxopropyl phosphate (MNXM5788; chebi:58860), C3H3O6P, charge -2, SMILES O=CC(=O)COP(=O)([O-])[O-]
EC numbers: 2.2.1.-; 2.2.1.10 (2-amino-3,7-dideoxy-D-threo-hept-6-ulosonate synthase); 4.1.2.-

The same reaction in each source database:
- KEGG R08568 (L-aspartate 4-semialdehyde:1-deoxy-D-threo-hexo-2,5-diulose 6-phosphate methylglyoxaltransferase): L-Aspartate 4-semialdehyde + 6-Deoxy-5-ketofructose 1-phosphate <=> 2-Amino-3,7-dideoxy-D-threo-hept-6-ulosonic acid + Hydroxypyruvaldehyde phosphate
- MetaCyc RXN-10031: 6-deoxy-5-ketofructose 1-phosphate + L-aspartate 4-semialdehyde => 2-amino-3,7-dideoxy-D-threo-hept-6-ulosonate + hydroxypyruvaldehyde phosphate
- Rhea 25952: 1-deoxy-D-threo-hexo-2,5-diulose 6-phosphate + L-aspartate 4-semialdehyde = 2,3-dioxopropyl phosphate + 2-amino-2,3,7-trideoxy-D-lyxo-hept-6-ulosonate
- ModelSEED rxn15748 (R08568; 2-amino-3,7-dideoxy-D-threo-hept-6-ulosonate synthase; L-aspartate 4-semialdehyde:1-deoxy-D-threo-hexo-2,5-diulose 6-phosphate methylglyoxaltransferase): L-Aspartate4-semialdehyde + 6-deoxy-5-ketofructose 1-phosphate = Hydroxypyruvaldehyde phosphate + 2-Amino-3,7-dideoxy-D-threo-hept-6-ulosonic acid
